deoxynivalenol (part 2 of 5)
Sus scrofa, Comparative Toxicogenomics Database, MeSH C007262

- RELL1, RELL2, REPS1, REX1BD, REXO2, REXO4, RFX1, RGS17, RGS20, RGS8, RHOC, RHOG, RIMKLA, RIMOC1, RIMS2, RIMS4, RING1, RIOK1, RIOK2, RIOK3, RIOX2, RIPK2, RIPOR2, RIT1, RLBP1, RLIM, RND3, RNF144B, RNF19B, RNF214, RNF25, RNH1, RPAP3, RPF1, RPF2, RPL7L1, RPN1, RPP30, RPS6KC1, RPUSD2, RPUSD3, RRAS, RRAS2, RRBP1, RRP1, RRP12, RRP15, RRP7A, RRP9, RRS1, RSAD1, RSL1D1, RTCA, RTCB, RUFY1, RUNDC1, RUNDC3B, RUNX2, RUSC1, RUVBL2, S1PR1, SAFB, SAFB2, SAMD4A, SAMD9, SAP18, SARNP, SARS1, SASH3, SC5D, SCD, SCFD1, SCLT1, SCN3A, SCN3B, SCN4B, SCNM1, SDAD1, SDC4, SDCBP2, SDE2, SDHAF3, SDHB, SEC13, SEC16A, SEC23A, SEC23B, SEC24A, SEC31A, SEC61G, SELENOM, SELENOO, SELENOS, SEMA3B, SEMA3C, SERBP1, SERF2, SERPINB11, SERPINB2, SERPINB7, SERPINB8, SERPINE1, SERTAD1, SETD9, SF3A1, SF3A3, SF3B3, SF3B4, SFR1, SGCA, SGF29, SGO1, SGTB, SH2B2, SH2D2A, SH2D5, SH3BP5, SH3KBP1, SHARPIN, SHISA8, SHQ1, SHROOM1, SINHCAF, SIRT6, SKA1, SKIL, SLAMF9, SLC12A2, SLC12A4, SLC16A3, SLC17A8, SLC19A2, SLC1A1, SLC20A2, SLC25A24, SLC26A5, SLC30A1, SLC31A2, SLC35E4, SLC4A1AP, SLC6A17, SLC6A20, SLC6A9, SLC7A1, SLC7A11, SLC7A8, SLC8B1, SLC9B1, SLC9C1, SLCO4A1 (PMID 35307453)
- SLF1, SLN, SLTM, SLX4, SMAD2, SMAD9, SMAP2, SMARCE1, SMG1, SMG9, SMN1, SMNDC1, SMOX, SMTN, SMU1, SMURF1, SMYD5, SNAP47, SNAPC1, SNAPC2, SNAPC3, SNORD60, SNRNP40, SNRPA, SNRPA1, SNRPB, SNRPB2, SNRPC, SNRPD1, SNUPN, SNW1, SOBP, SOCS3, SON, SORBS2, SOX9, SPAG1, SPAG9, SPATA16, SPDL1, SPN, SPOUT1, SPRED3, SPRTN, SPRYD3, SPX, SQLE, SQOR, SREBF1, SRFBP1, SRP54, SRP68, SRP72, SSBP1, ST8SIA4, STAM, STAM2, STARD13, STARD4, STEAP1, STIP1, STK10, STK17A, STK3, STK32B, STK39, STMN4, STX1A, SUGT1, SUOX, SUPT6H, SURF2, SURF6, SYMPK, SYNCRIP, SYNPO2L, TADA2A, TAF9, TAGLN2, TAMALIN, TANC2, TAOK3, TARBP2, TARDBP, TARS1, TASOR2, TBC1D2, TBC1D22B, TBC1D25, TBC1D9, TBCB, TBCC, TBL3, TBX20, TCERG1, TCF12, TCOF1, TCP1, TDRD6, TENT5B, TERF2, TES, TEX10, TEX12, TFG, TFPT, TG, TGFB1I1, TGFBR2, TGIF1, THBS1, THG1L, THOC1, THOC6, THOP1, THRAP3, THSD1, THUMPD1, TICRR, TIMM10, TIMM10B, TIMM17A, TIMM50, TINAGL1, TIPARP, TJP2, TLCD1, TLE1, TLX3, TM4SF1, TM4SF4, TMEM11, TMEM126A, TMEM131, TMEM151A, TMEM156, TMEM200A, TMEM209, TMEM35A, TMEM39A, TMEM47, TMEM52B, TMEM65, TMEM69, TMEM92, TMF1, TMIE, TMPRSS11F, TMSB15A, TMTC3 (PMID 35307453)
- TNC, TNFRSF12A, TNFSF11, TNFSF9, TNIP3, TNNT1, TNPO3, TNS4, TOGARAM2, TOMM40, TOMM6, TOP3B, TOPBP1, TOX, TOX4, TP53I13, TP53RK, TPI1, TPM3, TPM4, TPX2, TRAF3IP2, TRAFD1, TRAPPC8, TRIB1, TRIB3, TRIM11, TRIM14, TRIM16, TRIM27, TRIM28, TRIM9, TRIO, TRIOBP, TRIP10, TRIP4, TRMT1, TRMT10A, TRMT13, TRMT1L, TRMT5, TRMT6, TRMT61A, TRMU, TRPM2, TRPV2, TSFM, TTC1, TTC17, TTC27, TTC9, TTC9C, TTI2, TUBB2B, TUBB3, TUBB6, TUFT1, TWF2, TXLNG, TXNDC9, TXNIP, U2AF1, U2SURP, UBA1, UBA2, UBA3, UBA6, UBALD1, UBAP1, UBAP2, UBASH3B, UBB, UBE2M, UBE2V1, UBE2V2, UBE3A, UBQLN1, UBR4, UBR5, UCK2, UGDH, UNC13A, UPP1, UPRT, UQCC2, URB2, USH1G, USP15, USP39, USP6NL, UTP15, UTP18, UTP20, UTP23, UTP25, UTP3, UTP4, VARS1, VASP, VDAC2, VGF, VIM, VPS37A, VPS37C, VPS50, VPS72, VRK2, VTA1, WASF1, WASHC4, WASL, WBP4, WDR1, WDR12, WDR18, WDR20, WDR3, WDR33, WDR36, WDR4, WDR43, WDR74, WDR75, WDR87, WDR89, WNK3, XAB2, XBP1, XPO6, YAE1, YARS1, YARS2, YIF1A, YIF1B, YRDC, YTHDF2, ZAR1L, ZBED9, ZBTB11, ZBTB18, ZBTB24, ZBTB33, ZBTB40, ZC3H15, ZC3H18, ZC3H7A, ZC3H8, ZC3HC1, ZCCHC2, ZCCHC8 (PMID 35307453)
- ZDHHC2, ZEB1, ZFP2, ZFP36L1, ZFP36L2, ZFR, ZGRF1, ZHX3, ZIC2, ZMAT2, ZNF143, ZNF22, ZNF280B, ZNF281, ZNF296, ZNF311, ZNF367, ZNF385A, ZNF408, ZNF488, ZNF516, ZNF526, ZNF593, ZNF597, ZNF598, ZNF622, ZNF668, ZNF777, ZNF783, ZNF787, ZNF800, ZNF830, ZNFX1, ZNHIT3, ZNHIT6, ZPR1, ZRANB1, ZRANB2, ZRSR2, ZSWIM6, ZWILCH, ZXDC, ZYX (PMID 35307453)
- AASDHPPT, BROX, BRWD1, CDK6, CKAP2, DUSP11, EIF4A2, ELP4, FNBP4, HDGFL3, IL11, METAP2, METTL1, PGM2, PLIN2, RRN3, SASS6, SCRN3, SNX16, TMED8, TYW5, YOD1 (PMID 38403181)
- CCL20, CCR6, CX3CL1, CXCL8, IL17A, IL1A, IL21, IL22, IL23A, STAT3, TGFB1, XCR1 (PMID 23326479)
- DNMT3A, EZH2, LAMP2, MAP1LC3B, SETDB1, SUV39H2 (PMID 26988607)
- CTHRC1, F3, LAMA3, PLAU, RLN2 (PMID 37257635)
- CXCL10, GPX2, IFNG, IL4, NOS2 (PMID 25701311)
- AHR, ARNT, ATG5, BECN1 (PMID 35381244)
- FOS, HNF4, NFKB1 (PMID 35314294)
- IL1B, IL6, TNF (PMID 19027837)
- ACTB, TJP1 (PMID 26417708)
- ATF6, DDIT3 (PMID 38608924)
- CASP3 (PMID 29109043)
- CCL2 (PMID 23688591)
- IFNB1 (PMID 24394488)
- IL10 (PMID 19607891)
- IL18 (PMID 37120089)
- IL1B2 (PMID 27915442)
- MAP1LC3A (PMID 32229166)
- SQSTM1 (PMID 32302720)

Deoxynivalenol results in decreased expression of protein:
- ABCC3, ACAT1, ACTA2, ACTG2, ADD3, ALDH18A1, B4GAT1, BAD, BDH1, BMP1, BTBD2, C1QTNF1, CALD1, CHPF2, CNN1, COL14A1, COL15A1, COL18A1, COL1A2, COL4A2, COL5A1, CRIM1, CXXC5, CYP1A1, CYP1B1, DDR2, DHX58, FADS2, FAM177A1, FDFT1, FN1, FXYD6, GLG1, GLIPR2, GTPBP2, HMGN3, HSPA5, HSPG2, HYOU1, IGFBP7, IRF7, ISCU, ITGA5, ITGA8, ITGB1, ITM2C, KDELR3, LDLR, LDLRAP1, LOXL2, LOXL3, LTBP1, MARCKS, MRPS6, MTFMT, MTHFD1, MTHFD2, MYL9, NAGA, NNT, NOTCH3, OSBPL5, PDGFRB, PLAT, PLOD2, PLXDC1, PTPN13, PXDN, RFX2, RSAD2, SHMT2, SLC16A3, SLFN11, SLIT3, SP110, TAGLN, TCAF1, TECR, THBS3, THSD4, TINAGL1, TLR3, TPM1, TPM2, TSPAN9, VLDLR, VSTM4, WDR19 (PMID 38403181)
- CDS2, EMC4, KANK1, KDM1B, NOD1, RIPOR1, SNX17, SPRY2, TMUB1, TYSND1, UBE2V2, WNT10B, ZBTB21, ZNF428, ZNF511 (PMID 37257635)
- BMI1, CCND1, CTNNB1, LGR1, MYC, PCNA (PMID 30690062)
- CASP3, CAT, CCNB1, CDC25C, CDKN1A (PMID 38104654)
- IDH2, NRF1, PCK2, PPARGC1A, SLC5A1 (PMID 35307453)
- MFN1, MFN2, OPA1 (PMID 32302720)
- CLDN3, CLDN4 (PMID 19289138)
- IL10, TGFB1 (PMID 37442268)
- AKT1 (PMID 16099139)
- ALB (PMID 19477247)
- BCL2 (PMID 29109043)
- CLDN1 (PMID 32783910)
- CRP (PMID 25701311)
- CXCL8 (PMID 26417708)
- OCLN (PMID 33817499)
- PPARG (PMID 36596350)
- TJP1 (PMID 20937367)

Deoxynivalenol results in increased expression of protein:
- AASDHPPT, ABCE1, ARHGAP28, BROX, BRWD1, CBL, CDK6, CFL2, CHORDC1, CKAP2, CTTNBP2NL, DUSP1, DUSP11, EIF3J, EIF4A2, EIF4E, ELP4, FNBP4, GGPS1, GRWD1, HDGFL3, IFRD1, IL11, JMJD6, KIF21A, MAPK8, METAP2, METTL1, NSUN5, PGM2, PLIN2, PPID, QTRT1, RIOK1, RRN3, SASS6, SCRN3, SFR1, SMG9, SNX16, SQSTM1, THUMPD1, TMED8, TYW5, YOD1, ZNF622, ZRANB2 (PMID 38403181)
- ACAP3, ANP32E, ATF3, CLDN4, CLIC5, FOSL1, HMGN2, HSPA1L, IL18R1, JUN, MTMR4, SDC1, SLA-1, SLC9A1, THBS1, TPM3, TRIM31 (PMID 37257635)
- ATF4, DDIT3, HSPA5, ITPR1 (PMID 37442268)
- CXCL8, IL17A, IL1A (PMID 23326479)
- AXIN2, GSK3B (PMID 30690062)
- BAX, SOD1 (PMID 38104654)
- IL1B, TNF (PMID 32783910)
- ATG5 (PMID 35381244)
- BECN1 (PMID 37120089)
- CASP3 (PMID 29109043)
- IL6 (PMID 19607891)

Deoxynivalenol affects the expression of mRNA:
- C4H8ORF33, CABYR, CCNE2, DNAI7, DYNLT5, GALNT12, GEN1, GPR162, HAL, HCAR2, HSD11B2, KCNIP3, KIF14, MANSC4, MELTF, MYOM3, NFE2L3, NPAS1, PBK, PCLAF, RPGR, SEMA3A, SLC10A2, SLC12A5, SORCS1, TMEM72, TSNAXIP1, ZC3H12D (PMID 35307453)
- TFF1 (PMID 30854615)

Deoxynivalenol results in increased phosphorylation of protein:
- ATM, CHEK2 (PMID 38104654)
- EIF2A, EIF2AK3 (PMID 37442268)
- ERN1, MAPK8 (PMID 38608924)
- MAPK1, MAPK3 (PMID 22859312)
- PRKAA1, PRKAA2 (PMID 35307453)

Deoxynivalenol results in decreased phosphorylation of protein:
- AKT1, MTOR, RPS6KB1 (PMID 32229166)
- EIF4E (PMID 16099139)

Deoxynivalenol results in increased activity of protein:
- MAPK1, MAPK3 (PMID 19674540)
- CASP3 (PMID 20937367)
- SOD1 (PMID 37442268)

Deoxynivalenol results in decreased expression of protein modified form:
- MAPK1, MAPK3 (PMID 26988607)
- EIF4EBP1 (PMID 16099139)

Deoxynivalenol results in increased cleavage of protein:
- CASP3 (PMID 38608924)
- CASP9 (PMID 38104654)

Deoxynivalenol results in decreased activity of protein:
- CAT (PMID 37120089)
- GSR (PMID 29109043)

Deoxynivalenol analog results in decreased expression of protein:
- CLDN3, CLDN4 (PMID 22859312)

Deoxynivalenol analog results in increased phosphorylation of protein:
- MAPK1, MAPK3 (PMID 22859312)

Deoxynivalenol affects the localization of protein:
- AHR (PMID 35381244)

Interactions in context:
- AHR protein affects the reaction [sodium arsenite promotes the reaction [deoxynivalenol results in decreased expression of CLDN1 mRNA]] (PMID 35381244)
- AHR protein affects the reaction [sodium arsenite promotes the reaction [deoxynivalenol results in decreased expression of CLDN1 protein]] (PMID 35381244)
- AHR protein affects the reaction [sodium arsenite promotes the reaction [deoxynivalenol results in decreased expression of OCLN mRNA]] (PMID 35381244)
- AHR protein affects the reaction [sodium arsenite promotes the reaction [deoxynivalenol results in decreased expression of OCLN protein]] (PMID 35381244)
- AHR protein affects the reaction [sodium arsenite promotes the reaction [deoxynivalenol results in decreased expression of TJP1 mRNA]] (PMID 35381244)
- AHR protein affects the reaction [sodium arsenite promotes the reaction [deoxynivalenol results in decreased expression of TJP1 protein]] (PMID 35381244)
- AHR protein affects the reaction [sodium arsenite promotes the reaction [deoxynivalenol results in increased expression of ARNT mRNA]] (PMID 35381244)
- AHR protein affects the reaction [sodium arsenite promotes the reaction [deoxynivalenol results in increased expression of ATG5 mRNA]] (PMID 35381244)
- AHR protein affects the reaction [sodium arsenite promotes the reaction [deoxynivalenol results in increased expression of ATG5 protein]] (PMID 35381244)
- AHR protein affects the reaction [sodium arsenite promotes the reaction [deoxynivalenol results in increased expression of BECN1 mRNA]] (PMID 35381244)
- AHR protein affects the reaction [sodium arsenite promotes the reaction [deoxynivalenol results in increased expression of CYP1A1 mRNA]] (PMID 35381244)
- AHR protein affects the reaction [sodium arsenite promotes the reaction [deoxynivalenol results in increased expression of MAP1LC3A mRNA]] (PMID 35381244)
- sodium arsenite promotes the reaction [deoxynivalenol affects the localization of AHR protein] (PMID 35381244)
- sodium arsenite promotes the reaction [deoxynivalenol results in increased expression of AHR mRNA] (PMID 35381244)
- Melatonin inhibits the reaction [deoxynivalenol results in decreased phosphorylation of AKT1 protein] (PMID 37120089)
- Melatonin inhibits the reaction [deoxynivalenol results in decreased expression of ARB2A mRNA] (PMID 37120089)
- sodium arsenite promotes the reaction [deoxynivalenol results in increased expression of ARNT mRNA] (PMID 35381244)
- GSK2656157 inhibits the reaction [deoxynivalenol results in increased expression of ATF4 protein] (PMID 37442268)
- Selenium analog inhibits the reaction [deoxynivalenol results in increased expression of ATF4 protein] (PMID 37442268)
- 6-formylindolo(3,2-b)carbazole promotes the reaction [sodium arsenite promotes the reaction [deoxynivalenol results in increased expression of ATG5 mRNA]] (PMID 35381244)
- 6-formylindolo(3,2-b)carbazole promotes the reaction [sodium arsenite promotes the reaction [deoxynivalenol results in increased expression of ATG5 protein]] (PMID 35381244)
- Melatonin inhibits the reaction [deoxynivalenol results in increased expression of ATG5 protein] (PMID 37120089)
- sodium arsenite promotes the reaction [deoxynivalenol results in increased expression of ATG5 mRNA] (PMID 35381244)
- sodium arsenite promotes the reaction [deoxynivalenol results in increased expression of ATG5 protein] (PMID 35381244)
- ATM protein promotes the reaction [deoxynivalenol results in increased phosphorylation of CHEK2 protein] (PMID 38104654)
- Caffeine inhibits the reaction [deoxynivalenol results in increased phosphorylation of ATM protein] (PMID 38104654)
- [deoxynivalenol co-treated with Aflatoxin B1] results in increased expression of BAX protein (PMID 38763499)
- [Acetylcysteine co-treated with fumonisin B1 co-treated with deoxynivalenol] results in increased expression of BCL2 protein (PMID 29109043)
- [Acetylcysteine co-treated with Zearalenone co-treated with deoxynivalenol] results in increased expression of BCL2 protein (PMID 29109043)
- Acetylcysteine inhibits the reaction [deoxynivalenol results in decreased expression of BCL2 protein] (PMID 29109043)
- Acetylcysteine inhibits the reaction [[fumonisin B1 co-treated with deoxynivalenol] results in decreased expression of BCL2 mRNA] (PMID 29109043)
- [deoxynivalenol co-treated with Aflatoxin B1] results in decreased expression of BCL2 protein (PMID 38763499)
- [fumonisin B1 co-treated with deoxynivalenol] results in decreased expression of BCL2 mRNA (PMID 29109043)
- [fumonisin B1 co-treated with Zearalenone co-treated with deoxynivalenol] results in decreased expression of BCL2 protein (PMID 29109043)
- fumonisin B1 inhibits the reaction [deoxynivalenol results in decreased expression of BCL2 protein] (PMID 29109043)
- fumonisin B1 inhibits the reaction [Zearalenone inhibits the reaction [deoxynivalenol results in decreased expression of BCL2 mRNA]] (PMID 29109043)
- Melatonin inhibits the reaction [deoxynivalenol results in decreased expression of BCL2 protein] (PMID 37120089)
- Zearalenone inhibits the reaction [deoxynivalenol results in decreased expression of BCL2 mRNA] (PMID 29109043)
- Zearalenone inhibits the reaction [fumonisin B1 inhibits the reaction [deoxynivalenol results in decreased expression of BCL2 protein]] (PMID 29109043)
- 6-formylindolo(3,2-b)carbazole promotes the reaction [sodium arsenite promotes the reaction [deoxynivalenol results in increased expression of BECN1 mRNA]] (PMID 35381244)
- Melatonin inhibits the reaction [deoxynivalenol results in increased expression of BECN1 protein] (PMID 37120089)
- sodium arsenite promotes the reaction [deoxynivalenol results in increased expression of BECN1 mRNA] (PMID 35381244)
- N-(1,2,3,5,6,7-hexahydro-S-indacen-4-ylcarbamoyl)-4-(2-hydroxy-2-propanyl)-2-furansulfonamide inhibits the reaction [[fumonisin B1 co-treated with deoxynivalenol] results in increased expression of CASP1 mRNA] (PMID 36309173)
- N-(1,2,3,5,6,7-hexahydro-S-indacen-4-ylcarbamoyl)-4-(2-hydroxy-2-propanyl)-2-furansulfonamide inhibits the reaction [[fumonisin B1 co-treated with deoxynivalenol] results in increased expression of CASP1 protein] (PMID 36309173)
- 3-(4-methylphenylsulfonyl)-2-propenenitrile inhibits the reaction [[deoxynivalenol co-treated with Lipopolysaccharides] results in increased expression of CASP3 protein] (PMID 32877744)
- Acetylcysteine inhibits the reaction [deoxynivalenol promotes the reaction [[fumonisin B1 co-treated with Zearalenone] results in increased expression of CASP3 mRNA]] (PMID 29109043)
- Acetylcysteine inhibits the reaction [deoxynivalenol promotes the reaction [Zearalenone results in increased expression of CASP3 mRNA]] (PMID 29109043)
- Acetylcysteine inhibits the reaction [deoxynivalenol results in increased expression of CASP3 protein] (PMID 29109043)
- Acetylcysteine inhibits the reaction [[fumonisin B1 co-treated with Zearalenone] promotes the reaction [deoxynivalenol results in increased expression of CASP3 protein]] (PMID 29109043)
- Acetylcysteine inhibits the reaction [Zearalenone promotes the reaction [deoxynivalenol results in increased expression of CASP3 mRNA]] (PMID 29109043)
- Acetylcysteine inhibits the reaction [Zearalenone promotes the reaction [deoxynivalenol results in increased expression of CASP3 protein]] (PMID 29109043)
- Acetylcysteine inhibits the reaction [Zearalenone promotes the reaction [[fumonisin B1 co-treated with deoxynivalenol] results in increased expression of CASP3 mRNA]] (PMID 29109043)
- [deoxynivalenol co-treated with Aflatoxin B1] results in increased expression of CASP3 protein (PMID 38763499)
- [deoxynivalenol co-treated with Lipopolysaccharides] results in increased expression of CASP3 protein (PMID 32877744)
- deoxynivalenol promotes the reaction [[fumonisin B1 co-treated with Zearalenone] results in increased expression of CASP3 mRNA] (PMID 29109043)
- deoxynivalenol promotes the reaction [Zearalenone results in increased expression of CASP3 mRNA] (PMID 29109043)
- [fumonisin B1 co-treated with deoxynivalenol] results in increased expression of CASP3 mRNA (PMID 29109043)
- [fumonisin B1 co-treated with deoxynivalenol] results in increased expression of CASP3 protein (PMID 29109043)
- [fumonisin B1 co-treated with Zearalenone] promotes the reaction [deoxynivalenol results in increased expression of CASP3 protein] (PMID 29109043)
- fumonisin B1 promotes the reaction [deoxynivalenol promotes the reaction [Zearalenone results in increased expression of CASP3 mRNA]] (PMID 29109043)
- fumonisin B1 promotes the reaction [Zearalenone promotes the reaction [deoxynivalenol results in increased expression of CASP3 mRNA]] (PMID 29109043)
- MAP1LC3B protein affects the reaction [[deoxynivalenol co-treated with Lipopolysaccharides] results in increased expression of CASP3 protein] (PMID 32877744)
- Zearalenone promotes the reaction [deoxynivalenol results in increased expression of CASP3 mRNA] (PMID 29109043)
- Zearalenone promotes the reaction [deoxynivalenol results in increased expression of CASP3 protein] (PMID 29109043)
- Zearalenone promotes the reaction [[fumonisin B1 co-treated with deoxynivalenol] results in increased expression of CASP3 mRNA] (PMID 29109043)
- [deoxynivalenol co-treated with Aflatoxin B1] results in increased expression of CASP9 protein (PMID 38763499)
- Melatonin inhibits the reaction [deoxynivalenol results in decreased activity of CAT protein] (PMID 37120089)
- [deoxynivalenol co-treated with fumonisin B1] results in increased expression of CCL2 mRNA (PMID 23688591)
- [deoxynivalenol co-treated with Lipopolysaccharides] results in increased expression of CCL2 mRNA (PMID 30708112)
- [deoxynivalenol co-treated with nivalenol co-treated with fumonisin B1] results in increased expression of CCL2 mRNA (PMID 23688591)
- [deoxynivalenol co-treated with nivalenol co-treated with Zearalenone co-treated with fumonisin B1] results in increased expression of CCL2 mRNA (PMID 23688591)
- [deoxynivalenol co-treated with nivalenol co-treated with Zearalenone] results in increased expression of CCL2 mRNA (PMID 23688591)
- [deoxynivalenol co-treated with nivalenol] results in increased expression of CCL2 mRNA (PMID 23688591)
- [deoxynivalenol co-treated with Zearalenone co-treated with fumonisin B1] results in increased expression of CCL2 mRNA (PMID 23688591)
- [deoxynivalenol co-treated with Zearalenone] results in increased expression of CCL2 mRNA (PMID 23688591)
- fumonisin B1 metabolite inhibits the reaction [[deoxynivalenol co-treated with Lipopolysaccharides] results in increased expression of CCL2 mRNA] (PMID 30708112)
- fumonisin B1 promotes the reaction [[deoxynivalenol co-treated with Lipopolysaccharides] results in increased expression of CCL2 mRNA] (PMID 30708112)
- [deoxynivalenol co-treated with Lipopolysaccharides] results in increased expression of CCL20 mRNA (PMID 30708112)
- fumonisin B1 metabolite inhibits the reaction [[deoxynivalenol co-treated with Lipopolysaccharides] results in increased expression of CCL20 mRNA] (PMID 30708112)
- fumonisin B1 promotes the reaction [[deoxynivalenol co-treated with Lipopolysaccharides] results in increased expression of CCL20 mRNA] (PMID 30708112)
- Caffeine inhibits the reaction [deoxynivalenol results in decreased expression of CCNB1 protein] (PMID 38104654)
- pifithrin inhibits the reaction [deoxynivalenol results in decreased expression of CCNB1 protein] (PMID 38104654)
- Rosiglitazone inhibits the reaction [deoxynivalenol results in decreased expression of CD36 mRNA] (PMID 36596350)
- T 0070907 inhibits the reaction [Rosiglitazone inhibits the reaction [deoxynivalenol results in decreased expression of CD36 mRNA]] (PMID 36596350)
- T 0070907 inhibits the reaction [Troglitazone inhibits the reaction [deoxynivalenol results in decreased expression of CD36 mRNA]] (PMID 36596350)
- Troglitazone inhibits the reaction [deoxynivalenol results in decreased expression of CD36 mRNA] (PMID 36596350)
- Caffeine inhibits the reaction [deoxynivalenol results in decreased expression of CDC25C protein] (PMID 38104654)
- Caffeine inhibits the reaction [deoxynivalenol results in decreased expression of CDK1 protein] (PMID 38104654)
- deoxynivalenol results in decreased expression of and results in decreased phosphorylation of CDK1 protein (PMID 38104654)
- pifithrin inhibits the reaction [deoxynivalenol results in decreased expression of CDK1 protein] (PMID 38104654)
- Caffeine inhibits the reaction [deoxynivalenol results in increased phosphorylation of CHEK2 protein] (PMID 38104654)
- Melatonin inhibits the reaction [deoxynivalenol results in decreased expression of CHUK mRNA] (PMID 37120089)
- 6-formylindolo(3,2-b)carbazole inhibits the reaction [sodium arsenite promotes the reaction [deoxynivalenol results in decreased expression of CLDN1 mRNA]] (PMID 35381244)
- 6-formylindolo(3,2-b)carbazole inhibits the reaction [sodium arsenite promotes the reaction [deoxynivalenol results in decreased expression of CLDN1 protein]] (PMID 35381244)
- [deoxynivalenol co-treated with Lipopolysaccharides] results in decreased expression of CLDN1 mRNA (PMID 32877744)
- Melatonin inhibits the reaction [deoxynivalenol results in decreased expression of CLDN1 protein] (PMID 37120089)
- Selenium analog inhibits the reaction [deoxynivalenol results in decreased expression of CLDN1 protein] (PMID 37442268)
- sodium arsenite promotes the reaction [deoxynivalenol results in decreased expression of CLDN1 mRNA] (PMID 35381244)
- sodium arsenite promotes the reaction [deoxynivalenol results in decreased expression of CLDN1 protein] (PMID 35381244)
- Pioglitazone inhibits the reaction [deoxynivalenol results in decreased expression of CLDN3 protein] (PMID 36596350)
- PPARG protein affects the reaction [Rosiglitazone inhibits the reaction [deoxynivalenol results in decreased expression of CLDN3 protein]] (PMID 36596350)
- PPARG protein affects the reaction [Troglitazone inhibits the reaction [deoxynivalenol results in decreased expression of CLDN3 protein]] (PMID 36596350)
- Rosiglitazone inhibits the reaction [deoxynivalenol results in decreased expression of CLDN3 protein] (PMID 36596350)
- T 0070907 inhibits the reaction [Rosiglitazone inhibits the reaction [deoxynivalenol results in decreased expression of CLDN3 protein]] (PMID 36596350)
- T 0070907 inhibits the reaction [Troglitazone inhibits the reaction [deoxynivalenol results in decreased expression of CLDN3 protein]] (PMID 36596350)
- Troglitazone inhibits the reaction [deoxynivalenol results in decreased expression of CLDN3 protein] (PMID 36596350)
- Pioglitazone inhibits the reaction [deoxynivalenol results in decreased expression of CLDN4 protein] (PMID 36596350)
- PPARG protein affects the reaction [Rosiglitazone inhibits the reaction [deoxynivalenol results in decreased expression of CLDN4 protein]] (PMID 36596350)
- PPARG protein affects the reaction [Troglitazone inhibits the reaction [deoxynivalenol results in decreased expression of CLDN4 protein]] (PMID 36596350)
- Rosiglitazone inhibits the reaction [deoxynivalenol results in decreased expression of CLDN4 protein] (PMID 36596350)
- T 0070907 inhibits the reaction [Rosiglitazone inhibits the reaction [deoxynivalenol results in decreased expression of CLDN4 protein]] (PMID 36596350)
- T 0070907 inhibits the reaction [Troglitazone inhibits the reaction [deoxynivalenol results in decreased expression of CLDN4 protein]] (PMID 36596350)
- Troglitazone inhibits the reaction [deoxynivalenol results in decreased expression of CLDN4 protein] (PMID 36596350)
- [deoxynivalenol co-treated with fumonisin B1] results in increased expression of CXCL8 mRNA (PMID 23688591)
- [deoxynivalenol co-treated with Lipopolysaccharides] results in increased expression of CXCL8 mRNA (PMID 30708112)
- [deoxynivalenol co-treated with nivalenol co-treated with fumonisin B1] results in increased expression of CXCL8 mRNA (PMID 23688591)
- [deoxynivalenol co-treated with nivalenol co-treated with Zearalenone co-treated with fumonisin B1] results in increased expression of CXCL8 mRNA (PMID 23688591)
- [deoxynivalenol co-treated with nivalenol co-treated with Zearalenone] results in increased expression of CXCL8 mRNA (PMID 23688591)
- [deoxynivalenol co-treated with nivalenol] results in increased expression of CXCL8 mRNA (PMID 23688591)
- [deoxynivalenol co-treated with Zearalenone co-treated with fumonisin B1] results in increased expression of CXCL8 mRNA (PMID 23688591)
- [deoxynivalenol co-treated with Zearalenone] results in increased expression of CXCL8 mRNA (PMID 23688591)
- deoxynivalenol promotes the reaction [nivalenol results in increased expression of CXCL8 mRNA] (PMID 27915442)
- fumonisin B1 metabolite inhibits the reaction [[deoxynivalenol co-treated with Lipopolysaccharides] results in increased expression of CXCL8 mRNA] (PMID 30708112)
- fumonisin B1 promotes the reaction [[deoxynivalenol co-treated with Lipopolysaccharides] results in increased expression of CXCL8 mRNA] (PMID 30708112)
- Selenium analog inhibits the reaction [deoxynivalenol results in increased expression of CXCL8 protein] (PMID 37442268)
- sodium metabisulfite inhibits the reaction [deoxynivalenol results in increased expression of CXCL8 mRNA] (PMID 33817499)
- Acetylcysteine inhibits the reaction [deoxynivalenol promotes the reaction [[Zearalenone co-treated with fumonisin B1] results in increased expression of CYCS mRNA]] (PMID 29109043)
- Acetylcysteine inhibits the reaction [deoxynivalenol promotes the reaction [Zearalenone results in increased expression of CYCS mRNA]] (PMID 29109043)
- Acetylcysteine inhibits the reaction [fumonisin B1 promotes the reaction [deoxynivalenol promotes the reaction [Zearalenone results in increased expression of CYCS mRNA]]] (PMID 29109043)
- Acetylcysteine inhibits the reaction [Zearalenone promotes the reaction [[deoxynivalenol co-treated with fumonisin B1] results in increased expression of CYCS mRNA]] (PMID 29109043)
- [deoxynivalenol co-treated with Aflatoxin B1] results in increased expression of CYCS protein (PMID 38763499)
- [deoxynivalenol co-treated with fumonisin B1] results in increased expression of CYCS mRNA (PMID 29109043)
- deoxynivalenol promotes the reaction [[Zearalenone co-treated with fumonisin B1] results in increased expression of CYCS mRNA] (PMID 29109043)
- deoxynivalenol promotes the reaction [Zearalenone results in increased expression of CYCS mRNA] (PMID 29109043)
- deoxynivalenol results in increased expression of and results in increased localization of CYCS protein (PMID 38104654)
- fumonisin B1 promotes the reaction [deoxynivalenol promotes the reaction [Zearalenone results in increased expression of CYCS mRNA]] (PMID 29109043)
- Zearalenone promotes the reaction [[deoxynivalenol co-treated with fumonisin B1] results in increased expression of CYCS mRNA] (PMID 29109043)
- deoxynivalenol inhibits the reaction [[FSHB protein co-treated with IGF1 protein] results in increased expression of CYP11A1 mRNA] (PMID 17656051)
- deoxynivalenol inhibits the reaction [[FSHB protein co-treated with IGF1 protein] results in increased expression of CYP19A1 mRNA] (PMID 17656051)
- sodium arsenite promotes the reaction [deoxynivalenol results in increased expression of CYP1A1 mRNA] (PMID 35381244)
- GSK2656157 inhibits the reaction [deoxynivalenol results in increased expression of DDIT3 protein] (PMID 37442268)
- Selenium analog inhibits the reaction [deoxynivalenol results in increased expression of DDIT3 protein] (PMID 37442268)
- GSK2656157 inhibits the reaction [deoxynivalenol results in increased phosphorylation of EIF2A protein] (PMID 37442268)
- Selenium analog inhibits the reaction [deoxynivalenol results in increased phosphorylation of EIF2A protein] (PMID 37442268)
- GSK2656157 inhibits the reaction [deoxynivalenol results in increased phosphorylation of EIF2AK3 protein] (PMID 37442268)
- Selenium analog inhibits the reaction [deoxynivalenol results in increased phosphorylation of EIF2AK3 protein] (PMID 37442268)
- deoxynivalenol affects the reaction [[FSHB protein co-treated with IGF1 protein] results in increased abundance of Estradiol] (PMID 17656051)
